PaP450-2, Cytochrome P450 (MITE MITE0000393; uniprot L0N063, genpept BAM71030.1)

Organism: Diaporthe amygdali (Fusicoccum amygdali)
Cofactors: Heme, Fe

Reaction 1: hydroxylation. C-8 hydroxylation in the fusicoccin A biosynthetic pathway
  CC1=C2C[C@]3(C)CCC(C(C)C)=C3CC[C@@H](C)[C@H]2CC1 => CC1=C2C[C@]3(C)CCC(C(C)C)=C3C[C@@H](O)[C@@H](C)[C@H]2CC1 (Conversion of fusicocca-2,10(14)-diene to fusicocca-2,10(14)-diene-8b-ol) [intermediate]
  reaction SMARTS: [#6:1]-[#6:2]1-[#6:20]-[#6:19]\[#6@:18]2-[#6:3]=1-[#6:4]-[#6@:5]1(-[#6:13](-[#6:14]-[#6:15]-[#6@:16]-2\[#6:17])=[#6:9](-[#6:10](-[#6:12])-[#6:11])-[#6:8]-[#6:7]-1)\[#6:6]>>[#6:1]-[#6:2]1-[#6:20]-[#6:19]\[#6@:18]2-[#6:3]=1-[#6:4]-[#6@:5]1(-[#6:13](-[#6:14]-[#6@@:15](\[#8])-[#6@:16]-2\[#6:17])=[#6:9](-[#6:10](-[#6:12])-[#6:11])-[#6:8]-[#6:7]-1)\[#6:6]
  evidence: Heterologous expression; doi:10.1371/journal.pone.0042090

References: doi:10.1371/journal.pone.0042090